LSM5: pathway-derived functional interactions
Reactome functional interaction network. Organism: Homo sapiens.

- LSM5 acts on [catalysis, shared input] ACIN1, BUD13, MFAP1, PNN, PQBP1, PRPF38A, RBMX2, RNPS1, SAP18, SNIP1, UBL5, WBP11, WBP4, ZMAT2.
- LSM5 is acted on by [catalysis] DCP1A, DCP1B, DCP2, DDX6, EDC3, EDC4, XRN1.
- LSM5 is functionally linked, without direction, to [same complex, shared input] ALYREF, CDC40, CHERP, DDX39B, DDX42, DDX46, DDX5, DHX15, DHX9, FUS, GTF2F1, GTF2F2, HNRNPA1, HNRNPA2B1, HNRNPA3, HNRNPC, HNRNPD, HNRNPF, HNRNPH1, HNRNPH2, HNRNPK, HNRNPL, HNRNPM, HNRNPR, HNRNPU, IK, MTREX, NCBP1, NCBP2, PCBP1, PCBP2, PHF5A, POLR2A, POLR2B, POLR2C, POLR2D, POLR2E, POLR2F, POLR2G, POLR2H, POLR2I, POLR2J, POLR2K, POLR2L, PRP4K, PRPF40A, PTBP1, PUF60, RBM10, RBM17, RBM25, RBM39, RBM5, RBMX, SF3A1, SF3A2, SF3A3, SF3B1, SF3B2, SF3B3, SF3B4, SF3B5, SF3B6, SMNDC1, SMU1, SNRNP70, SNRPA, SNRPA1, SNRPB, SNRPB2, SNRPC, SNRPD1, SNRPD2, SNRPD3, SNRPE, SNRPF, SNRPG, SNRPN, SRRM1, SRRM2, SRRT, SRSF1, SRSF10, SRSF11, SRSF12, SRSF2, SRSF3, SRSF4, SRSF5, SRSF6, SRSF7, SRSF8, SRSF9, TCERG1, TRA2B, U2AF1, U2AF1L4, U2AF2, U2SURP, YBX1.
- LSM5 is functionally linked, without direction, to [same complex] DDX23, EFTUD2, LSM1, LSM2, LSM3, LSM4, LSM6, LSM7, LSM8, PATL1, PPIH, PRPF3, PRPF31, PRPF4, PRPF6, PRPF8, RBM42, SART1, SNRNP200, SNRNP27, SNRNP40, SNU13, TXNL4A, USP39.
- LSM5 is functionally linked, without direction, to [shared input] CCAR1, DNAJC8, HTATSF1, PPP1R8, SUGP1.